# clk-1, Protein CLK-1 (Caenorhabditis elegans)

Lipid-related gene in the LIPID MAPS Proteome Database (LMP007859). Gene ID 175729. UniProt P48376.

Synonyms: CELE_ZC395.2
Alternate names: Protein CLK-1
Cofactor: Name=Fe cation; Xref=ChEBI:CHEBI:24875; Evidence={ECO:0000250}; Note=Binds 2 iron ions per subunit. {ECO:0000250};
Disruption Phenotype: Worms show deregulation timing of a wide range of physiological processes. This leads to an average lengthening of the worm's early cell cycles, the embryonic and postembryonic development, and the period of rhythmic adult behaviors. {ECO:0000269 PubMed:9020081}.
Function: Plays a role in biological timing and in longevity.
Pathway: Cofactor biosynthesis; ubiquinone biosynthesis.
Similarity: Belongs to the COQ7 family. {ECO:0000305}.
KEGG pathways: Metabolic pathways; Ubiquinone and other terpenoid-quinone biosynthesis
Reactome pathways: Ubiquinol biosynthesis
GO function: metal ion binding (IEA); regulatory region DNA binding (IDA)
GO process: adult behavior (IMP); cellular respiration (TAS); determination of adult lifespan (IMP); oxidative phosphorylation (IMP); positive regulation of behavior (IMP); positive regulation of developmental process (IMP); positive regulation of growth rate (IMP); reproduction (IMP); response to drug (IMP); ubiquinone biosynthetic process (IDA)
GO component: mitochondrion (IDA)
Domains: Ferritin-like superfamily; Ferritin-related; Ubiquinone biosynthesis protein Coq7